Uqcrfs1 (MGI:MGI:1913944)
GO-CAM causal activity model. Organism: Mus musculus.

Other statements:
- Uqcrfs1 (located in mitochondrial inner membrane) [high throughput direct assay: PMID 12865426]
- Uqcrfs1 (located in mitochondrion (part of brain)) [high throughput direct assay: PMID 14651853]
- Uqcrfs1 (located in mitochondrion (part of heart)) [high throughput direct assay: PMID 14651853]
- Uqcrfs1 (located in mitochondrion (part of liver)) [high throughput direct assay: PMID 14651853]
- Uqcrfs1 (located in mitochondrion (part of metanephros)) [high throughput direct assay: PMID 14651853]
- Uqcrfs1 (located in mitochondrion) [high throughput direct assay: PMID 18614015]